# CCL23
Organism: Homo sapiens
Protein name: C-C motif chemokine 23

Receptors in cell-cell communication lists:
- CCR1 (C-C chemokine receptor type 1): listed by CellCall (via LIANA), CellChatDB (via LIANA), CellChatDB v2, CellPhoneDB (via LIANA), CellPhoneDB v5, CellTalkDB, Cellinker (via LIANA), ConnectomeDB2025, Guide to Pharmacology (via LIANA), ICELLNET (via LIANA), ICELLNET v2, Kirouac 2010 (via LIANA), LIANA consensus, LRdb, NicheNet v1, NicheNet v2, OmniPath ligrecextra, Pavlicev 2017, Qiao 2014, Ramilowski 2015, connectomeDB2020, iTALK; CCL signalling; secreted signaling; KEGG: hsa04060; Signaling by Chemokines; ligand-receptor; Chemokine: CC; secreted ligand; literature supported; stimulation; cytokine; PMID 24218476, 22633458, 10699158, 9886417, 12381680, 9558365, 10660125, 16304045
- FPR2 (N-formyl peptide receptor 2): listed by CellPhoneDB v5, Cellinker (via LIANA), ICELLNET (via LIANA), ICELLNET v2, LIANA consensus, NicheNet v1, NicheNet v2, OmniPath ligrecextra; Signaling by Chemokines; ligand-receptor; Chemokine: CC; predicted; PMID 22633458, 29637711
- ACKR2 (Atypical chemokine receptor 2): listed by CellTalkDB, ICELLNET (via LIANA), ICELLNET v2, LIANA consensus, LRdb, NicheNet v2; Chemokine: CC; PMID 22633458, 10699158
- ADRA2A (Alpha-2A adrenergic receptor): listed by LRdb, OmniPath ligrecextra
- GRM7 (Metabotropic glutamate receptor 7): listed by LRdb, OmniPath ligrecextra
- MTNR1A (Melatonin receptor type 1A): listed by LRdb, OmniPath ligrecextra